Possible Homo sapiens genes, matched automatically to the figure's text: NPR1, EBF2, EBF1

Caption: (A) Working model for the occurrence of bisexual flowers. After the application of ethephon, ABA and MeJA were significantly induced by an unknown pathway. Shikimic acid was significantly up-regulated and then form three essential aromatic amino acids including tryptophan, phenylalanine and tyrosine. Subsequently, IAA was biosynthesized depend on tryptophan metabolism. L-phenylalanine and tyrosine were able to form 4-hydroxycinnamic acid, and then to synthesize SA. L-phenylalanine and 4-hydroxycinnami acid also participate in phenylpropanoid biosynthesis pathway and generated p-coumaroyl-CoA can act as the precursors to synthesize many flavonoids. Besides p-coumaroyl-CoA, flavonoids can also be synthesized by the precursor malonyl-CoA which derived from carbohydrate metabolism. In addition, metabolites involved in carbon metabolism and nitrogen metabolism were differently expressed which led to the change of C/N ratio. The occurrence of bisexual flowers resulted from the interaction of multiple factors in melon. The pink and blue rectangle respectively represent up-regulated and down-regulated metabolites. The gradient rectangle represents multi-metabolites including up-regulated and down-regulated metabolites. The hollow rectangle represents the unknown variation. (B) Heat maps of differentially expressed genes involved in ethylene, auxin and salicylic acid signaling pathways. The blue color indicated lower expression while red indicated higher expression. The transcriptome data were acquired in Sequence Read Archive (SRA) database of the National Center for Biotechnology Information (https://www.ncbi.nlm.nih.gov/) with accession number PRJNA657708.
Paper: Distinct metabolic profiling is correlated with bisexual flowers formation resulting from exogenous ethephon induction in melon (Cucumis melo L.). Siyu Fang, et al. PeerJ. 2022;10:e13088. PMC8917798, F7
Pathway figure: Working model for the occurrence of bisexual flowers and heat maps of DEGs involved in ethylene, auxin and salicylic acid signaling pathways
